TAK1-dependent IKK and NF-kappa-B activation

Organism: Homo sapiens
Source: Reactome R-HSA-445989

NF-kappa-B is sequestered in the cytoplasm in a complex with inhibitor of NF-kappa-B (IkB). Almost all NF-kappa-B activation pathways are mediated by IkB kinase (IKK), which phosphorylates IkB resulting in dissociation of NF-kappa-B from the complex. This allows translocation of NF-kappa-B to the nucleus where it regulates gene expression.
Evidence (PubMed): 15145317, 11460167, 15837794

Parent pathway: MyD88 cascade initiated on plasma membrane; Toll Like Receptor 3 (TLR3) Cascade; TRAF6 mediated induction of NFkB and MAP kinases upon TLR7/8 or 9 activation; MyD88:MAL(TIRAP) cascade initiated on plasma membrane; TRIF (TICAM1)-mediated TLR4 signaling; Interleukin-1 signaling
Child pathways:
- Regulation of NF-kappa B signaling

Steps, following the curated links (steps without a link are placed after those that make their inputs):

(1) CHUK, IKBKB and IKBKG form IKK complex
CHUK + IKBKG + IKBKB → CHUK:IKBKB:IKBKG
Compartment: cytosol
The multimeric I kappa B kinase (IKK) complex is a key regulator of NF-kappa-B signaling, which is responsible for the phosphorylation of inhibitor kB (IkB). The phosphorylation by IKK triggers K48-linked ubiquitination of IkB leading to proteasomal degradation of IkB, allowing translocation of NFkB factor to the nucleus, where it can activate transcription of a variety of genes participating in the immune and inflammatory response, cell adhesion, growth control, and protection against apoptosis (Alkalay I et al. 1995; Collins T et al. 1995; Kaltschmidt B et al. 2000; Oeckinghaus A and Ghosh S 2009). The IKK complex is composed of the two catalytic subunits, IKKa (IKBKA, IKK1 or CHUK) and IKKb (IKK2 or IKBKB) kinases, and a regulatory subunit, NF-kappa-B essential modulator (NEMO, IKKg or IKBKG). IKBKG (NEMO) associates with the C-termini of unphosphorylated IKKs and promotes the IKK complex activation (Rothwarf DM et al. 1998). The molecular composition and stoichiometry of the IKK complex remains debatable, although the core IKK complex that range from 700 to 900 kDa is thought to consist of an IKBKA:IKBKB heterodimer associated with an IKBKG dimer or higher oligomeric assemblies (DiDonato JA et al. 1997; May J et al. 2002; Tegethoff S et al. 2003; Marienfeld RB et al. 2006; Rushe M et al. 2008).
Where:
  CHUK:IKBKB:IKBKG = complex of CHUK, IKBKG, IKBKB
Evidence (PubMed): 18462684, 20066092, 9751060, 7479848, 17000764
Next: step 2

(2) Activated TAK1 mediates phosphorylation of the IKK Complex
2 ATP + CHUK:IKBKB:IKBKG → p-S177,S181-IKKB:IKKA:NEMO + 2 ADP
Compartment: cytosol
Catalysed by: Activated TAK complexes, protein serine/threonine kinase activity (active unit: p-T184,T187-MAP3K7) (EC 2.7.11.-)
Positive regulators: N:CHUK:IKBKB:IKBKG (active unit: N dimer) | N:TAK1complex (active unit: N dimer)
In humans, the IkB kinase (IKK) complex serves as the master regulator for the activation of NF-kappa-B by various stimuli. The IKK complex contains two catalytic subunits, IKK alpha (IKKa, IKK1 or CHUK) and IKK beta (IKKb, IKK2, IKBKB) associated with a regulatory subunit NEMO (IKK gamma or IKBKG). Each catalytic IKK subunit has an N-terminal kinase domain and leucine zipper (LZ) motifs, a helix-loop-helix (HLH) and a C-terminal NEMO binding domain (NBD). IKK catalytic subunits are dimerized through their LZ motifs. In the classical or canonical NF-kappa-B pathway, the activation of the IKK complex is dependent on the phosphorylation of IKKb (IKBKB) at its activation loop and the ubiquitination of IKBKG (NEMO) (Solt et al 2009; Li et al 2002). IKKb (IKBKB) is phosphorylated at Ser177 and Ser181 (Wang et al. 2001). IKBKG (NEMO) ubiquitination by TRAF6 is required for optimal activation of the IKK kinase activity; it is unclear if NEMO subunit undergoes K63-linked or linear ubiquitination. Activated IKK complex phosphorylates IkB alpha (IkBa or NFKBIA) on Ser32 and Ser36 leading to K48-linked ubiquitination and proteasome-dependent degradation of IkB alpha. This leads to the release of active NF-kappa-B dimers.
This Reactome event shows phosphorylation of IKK beta (IKBKB) by TGF-β–activated kinase 1 (TAK1), encoded by the MAP3K7 gene. TAK1 functions downstream of receptor signaling complexes in TLR, TNF-alpha and IL-1 signaling pathways (Xu & Lei 2021). TAK1 appears to be essential for IL-1-induced NF-kappa-B activation since a specific TAK1 inhibitor (5Z)-7-oxozeaenol prevents NF-kappa-B activation in human umbilical vein endothelial cells (HUVEC) (Lammel 2020); also, it prevents NF-kappa-B-mediated TNF production in human myeloid leukaemia U937 cells (Rawlins et al. 1999). TAK1 functions through assembling the TAK1 complex consisting of the coactivators TAB1 and either TAB2 or TAB3 (Shibuya et al. 1996, Sakurai et al. 2000; Xu & Lei 2021). TAB1 promotes TAK1 autophosphorylation at the kinase activation lobe (Sakurai et al. 2000; Brown et al. 2005). The TAK1 complex is regulated by polyubiquitination. The binding of TAB2 or TAB3 to polyubiquitinated TRAF6 may facilitate polyubiquitination of TAB2, -3 by TRAF6 (Ishitani et al. 2003), which in turn results in conformational changes within the TAK1 complex. TAB2 or -3 is recruited to K63-linked polyubiquitin chains of receptor interacting protein (RIP) kinase RIP1 (RIPK1) via the Zinc finger domain of TAB2 or TAB3. RIPK1 functions as an essential component of inflammatory and immune signaling pathways. Ubiquitination of RIPK1 follows the recruitment of TRADD and TRAF2 or -5 (the latter functions as the E3 ubiquitin ligase, but also cIAP1,-2 can ubiquitinate RIPK1 as a response to TNF receptor engagement (Varfolomeev et al. 2008). The IKK complex is also recruited ubiquitin (Ub) chains via its Ub binding domain. Polyubiquitin chains may function as a scaffold for higher order signaling complexes bringing the TAK1 and IKK complexes in close proximity and allowing TAK1 to phosphorylate IKBKB (IKK2) (Kanayama et al. 2004).
The alternative (non-canonical) pathway can be activated via CD40, LTßR, BAFF, RANK, and is therefore limited to cells which express these receptors. It leads to NIK-mediated phosphorylation of IKKa (IKK1, CHUK), which phosphorylates the NFKB2 (p52) precursor p100, leading to the ubiquitin-dependent degradation of its C-terminal part (processing of p100 to the mature p52 subunit) and releasing the NFKB2:RelB complex (Sun 2017). In non-stimulated cells NIK is constitutively degraded by the cIAP1/2:TRAF2:TRAF3 Ub ligase complex; following stimulation, the complex is recruited to the respective receptor comlex where cIAPs ubiquitinates TRAF3, resulting it its degradation and stabilization of NIK. NIK then phosphorylates and activates IKK1 (CHUK), leading to the NFKB2:RelB complex activation (Sun 2017). TRAF3 deubiquitylation by OTUD7B downregulates the NIK-mediated NF-kappa-B activation. (Hu et al 2013). In addition, TAK1 has been shown to interact with NIK and with IKK2, and TAK1 can be stimulated by anti-apoptotic protein, XIAP (Hofer-Warbinek et al. 2000). XIAP is an NF-kB dependent gene, therefore its expression represents a positive regulatory circuit. NIK is also involved in the classical pathway, and is activated by TAK1 in the IL-1 signalling pathway (Ninomiya-Tsui et al. 1999) and Hemophilus influenzae-induced TLR2 signalling pathway (Shuto et al. 2001).
RNA-induced liquid phase separation of SARS-CoV-2 nucleocapsid (N) protein serves as a platform to enhance the interaction between TAK1 and IKK complexes promoting NF-kappa-B-dependent inflammatory responses (Wu Y et al. 2021).
Where:
  p-S177,S181-IKKB:IKKA:NEMO = complex of CHUK, p-S177,S181-IKBKB, IKBKG
  p-S177,S181-IKBKB: with O-phospho-L-serine at 177, O-phospho-L-serine at 181
  Activated TAK complexes = any of hp-IRAK1:K63polyUboligo-TRAF6:Activated TAK1 complex, PAMP:NOD oligomer:K63-polyUb-RIP2:NEMO:activated TAK1 complex, K63pUb-TRAF6:TAB1:TAB2,TAB3:free pUb:p-T-TAK1, p-IRAK2:K63-linked pUb oligo-TRAF6:free K63-linked pUb:p-TAK1complex
  hp-IRAK1:K63polyUboligo-TRAF6:Activated TAK1 complex = complex of TAK1 complex, hp-IRAK1:3xK63-polyUb-TRAF6:3xUBE2N:UBE2V1
  TAK1 complex = complex of TAB2,TAB3, TAB1, MAP3K7
  TAB2,TAB3 = any of TAB2, TAB3
  hp-IRAK1:3xK63-polyUb-TRAF6:3xUBE2N:UBE2V1 = complex of hp-IRAK1:K63polyUb-TRAF6, 2 K63polyUb-TRAF6, 3 UBE2N:UBE2V1
  hp-IRAK1:K63polyUb-TRAF6 = complex of p-2S,S376,T,T209,T387-IRAK1, K63polyUb-TRAF6
  p-2S,S376,T,T209,T387-IRAK1: with O-phospho-L-threonine at 387, O-phospho-L-serine at 376, O-phospho-L-threonine at 209, 2 x O-phospho-L-serine, O-phospho-L-threonine
  K63polyUb-TRAF6: with ubiquitinylated lysine at 124
  UBE2N:UBE2V1 = complex of UBE2V1, UBE2N(1-152)
  PAMP:NOD oligomer:K63-polyUb-RIP2:NEMO:activated TAK1 complex = complex of TAK1 complex, PAMP:NOD oligomer:K63-polyUb-RIP2:NEMO
  PAMP:NOD oligomer:K63-polyUb-RIP2:NEMO = complex of PAMP:NOD oligomer:K63-Ub-RIP2, IKBKG
  PAMP:NOD oligomer:K63-Ub-RIP2 = complex of PAMP:NOD oligomer, 6 Ub-209-RIPK2
  PAMP:NOD oligomer = any of NOD1:iE-DAP oligomer, MDP:NOD2 oligomer
  NOD1:iE-DAP oligomer = complex of 6 NOD1:iE-DAP
  NOD1:iE-DAP = complex of NOD1, iE-DAP
  iE-DAP = gamma-D-glutamyl-meso-diaminopimelic acid
  MDP:NOD2 oligomer = complex of 6 MDP:NOD2
  MDP:NOD2 = complex of MDP, NOD2
  MDP = muramyl dipeptide
  Ub-209-RIPK2: with ubiquitinylated lysine at 209
  K63pUb-TRAF6:TAB1:TAB2,TAB3:free pUb:p-T-TAK1 = complex of 2 TAB2,TAB3, K63polyUb-TRAF6, 2 TAB1, 2 p-T184,T187-MAP3K7, 2 K63polyUb
  p-T184,T187-MAP3K7: with O-phospho-L-threonine at 184, O-phospho-L-threonine at 187
  p-IRAK2:K63-linked pUb oligo-TRAF6:free K63-linked pUb:p-TAK1complex = complex of p-IRAK2:K63-linked pUb oligo-TRAF6, 3 p-T184,T187-MAP3K7, 3 K63polyUb
  p-IRAK2:K63-linked pUb oligo-TRAF6 = complex of 3 K63polyUb-TRAF6, p-IRAK2
  p-IRAK2: with phosphorylated residue
  N:CHUK:IKBKB:IKBKG = complex of N dimer, CHUK:IKBKB:IKBKG
  N dimer = complex of 2 SUMO1-K62-ADPr-p-11S,2T-metR95,177-N {sumoylated lysine at 61, adenosine diphosphoribosyl (ADP-ribosyl) modified residue, O-phospho-L-serine at 188, O-phospho-L-serine at 206, O-phospho-L-serine at 176, O-phospho-L-serine at 180, O-phospho-L-serine at 184, O-phospho-L-serine at 194, O-phospho-L-threonine at 198, O-phospho-L-serine at 202, O-phospho-L-serine at 201, O-phospho-L-threonine at 205, O-phospho-L-serine at 23, O-phospho-L-serine at 79, O-phospho-L-serine at 183, omega-N-methyl-L-arginine at 95, omega-N-methyl-L-arginine at 177}
  N:TAK1complex = complex of TAK1 complex, N dimer
Evidence (PubMed): 17496917, 17047224, 8638164, 11460167, 14514672, 11438700, 16289117, 28580957, 19666475, 23334419, 33469458, 18621737, 14633987, 33895773, 10606001, 9744859, 32825714, 15327770, 10838074, 10094049, 10807933, 12221085, 20300203
Follows, from another pathway: Auto phosphorylation of TAK1 bound to p-IRAK2:pUb oligo-TRAF6: free K63 pUb:TAB1:TAB2/TAB3 (in IRAK2 mediated activation of TAK1 complex); Phosphorylated TAK1 dissociates from the TLR3 receptor complex (in TICAM1,TRAF6-dependent induction of TAK1 complex); Activation of TAK1 complex bound to activated TLR4 complex (in TRAF6-mediated induction of TAK1 complex within TLR4 complex); TAK1 is activated (in NOD1/2 Signaling Pathway); Auto phosphorylation of TAK1 within the ALPK1:ADP-heptose:p-T9-TIFA:pUb-TRAF6: free K63 pUb:TAB1:TAB2/TAB3 :MAP3K7 complex (in ALPK1 signaling pathway)
Next: step 5
Leads on, in another pathway, to: Active IKK Complex phosphorylates NF-kappa-B inhibitor (in TRAF6 mediated NF-kB activation); NLRX1 binds CHUK:IKBKB:IKBKG (in Regulation of NF-kappa B signaling); MAP3K8 is phosphorylated (in MAP3K8 (TPL2)-dependent MAPK1/3 activation); Activated IKBKB phosphorylates IRF5 (in SLC15A4:TASL-dependent IRF5 activation); IKBKB phosphorylates NFkB p105 within the NFkB p105:TPL2:ABIN2 complex (in MAP3K8 (TPL2)-dependent MAPK1/3 activation); IKBKB phosphorylates TPL2 (MAP3K8) at Ser400 (in MAP3K8 (TPL2)-dependent MAPK1/3 activation)

(3) Ubiquitination of IKBKG by TRAF6
p-S177,S181-IKKB:IKKA:NEMO + UBE2N:UBE2V1 + 3 ubiquitin → p-S177,S181-IKKB:IKKA:pUb-NEMO + UBE2N:UBE2V1
Compartment: cytosol
Catalysed by: K63pUb-TRAF6:TAK1 complexes, ubiquitin-protein transferase activity (active unit: K63polyUb-TRAF6) (EC 6.3.2.19)
Inhibitors (-): USP18:IKK complex (active unit: USP18)
During the phosphorylation of the IKK beta (IKBKB), the regulatory subunit NEMO (IKBKG) undergoes K-63-linked polyubiquitination. Ubiquitinated TRAF6 acts as a E3 ligase and induces this ubiquitination. Studies of different NF-kappa-B signaling pathways revealed several potential ubiquitination sites on IKBKG (e.g., K285, K277, K309 and K399) (Fuminori et al. 2009).
Where:
  ubiquitin = any of RPS27A(1-76), UBA52(1-76), UBB(1-76), UBB(77-152), UBB(153-228), UBC(1-76), UBC(77-152), UBC(153-228), UBC(229-304), UBC(305-380), UBC(381-456), UBC(457-532), UBC(533-608), UBC(609-684)
  p-S177,S181-IKKB:IKKA:pUb-NEMO = complex of CHUK, p-S177,S181-IKBKB, K63polyUb-IKBKG
  K63polyUb-IKBKG: with ubiquitinylated lysine at 321, ubiquitinylated lysine at 325, ubiquitinylated lysine at 326, ubiquitinylated lysine
  K63pUb-TRAF6:TAK1 complexes = any of hp-IRAK1:K63polyUboligo-TRAF6:Activated TAK1 complex, K63pUb-TRAF6:TAB1:TAB2,TAB3:free pUb:p-T-TAK1, p-IRAK2:K63-linked pUb oligo-TRAF6:free K63-linked pUb:p-TAK1complex, ALPK1:ADP-heptose:p-T9-TIFA:polyUb-TRAF6:p-T184,T187-TAK1:TAB1:TAB2/TAB3: free polyUb chain
  ALPK1:ADP-heptose:p-T9-TIFA:polyUb-TRAF6:p-T184,T187-TAK1:TAB1:TAB2/TAB3: free polyUb chain = complex of 2 TAB2,TAB3, 2 TAB1, ALPK1:ADP-heptose:p-T9-TIFA oligomer:K63-linked pUb-TRAF6 oligomer, 2 K63polyUb, 2 p-T184,T187-MAP3K7
  ALPK1:ADP-heptose:p-T9-TIFA oligomer:K63-linked pUb-TRAF6 oligomer = complex of 3 K63polyUb-TRAF6, ALPK1:ADP-heptose:p-T9-TIFA oligomer
  ALPK1:ADP-heptose:p-T9-TIFA oligomer = complex of 3 p-T9-TIFA:p-T9-TIFA, 3 ALPK1:ADP heptose
  p-T9-TIFA:p-T9-TIFA = complex of 2 p-T9-TIFA
  p-T9-TIFA: with O-phospho-L-threonine at 9
  ALPK1:ADP heptose = complex of ALPK1, ADP-heptose
  ADP-heptose = ADP-L-glycero-D-manno-heptose
  USP18:IKK complex = complex of USP18, CHUK:IKBKB:IKBKG
Evidence (PubMed): 17728323, 17047224

(4) NF-kappa-B inhibitor binds NF-kappa-B complex
IkB + NFkB Complex → IkBs:NFkB
Compartment: cytosol
NF-kappa-B is sequestered in the cytosol of unstimulated cells through the interactions with a class of inhibitor proteins, called NF-kappa-B inhibitors (IkBs, NFKBIA or NFKBIB). IkBs proteins such as NFKBIA, NFKBIB or NFKBIE are characterized by the presence of six to seven ankyrin repeat motifs, which mediate interaction with the Rel homology domain (RHD). RHD mediates DNA binding, dimerization and nuclear localization (Jacobs MD & Harrison SC 1998; Manavalan B et al. 2010). NF-kappa-B inhibitors (IkBs) mask the nuclear localization signal (NLS) of the NF-kappa-B p65 subunit (ReLA, p65) preventing the nuclear translocation of NF-kappa-B (Jacobs MD & Harrison SC 1998; Cervantes CF et al. 2011). A key event in NF-kappa-B activation involves phosphorylation of IkB (at sites equivalent to Ser32 and Ser36 of NFKBIA (IkB-alpha) or Ser19 and Ser22 of NFKBIB (IkB-beta) by the IκB kinase (IKK) complex. The phosphorylated NFKBIA is recognized by the E3 ligase complex leading to K48-linked ubiquitination, and targeted for ubiquitin-mediated proteasomal degradation, releasing the NF-kappa-B dimer p50/p65 (RelA:NFKB1) into the nucleus to turn on target genes (Karin M & Ben-Neriah Y 2000, Kanarek N & Ben-Neriah Y 2012; Hoffmann A et al. 2006). Crystal structures of NF-kappa-B inhibitors:NF-kappaB complexes revealed that an NF-kappa-B dimer binds to one IkB molecule (Jacobs MD & Harrison SC 1998; Ghosh G et 2012).
Where:
  IkB = any of NFKBIA, NFKBIB
  NFkB Complex = complex of NFkB, RELA
  NFkB = any of NFkB1 p50, NFkB2 p52
  IkBs:NFkB = complex of IkB, NFkB Complex
Evidence (PubMed): 15145317, 21094161, 17072323, 21203422, 9865693, 22435546, 22435548, 10837071
Next: step 5
Leads on, in another pathway, to: Active IKK Complex phosphorylates NF-kappa-B inhibitor (in TRAF6 mediated NF-kB activation)

(5) Active IKBKB phosphorylates NF-kappa-B inhibitor
4 ATP + IkBs:NFkB → 4 ADP + NFkB Complex + Phospho-NF-kappaB Inhibitor
Compartment: cytosol
Catalysed by: p-S177,S181-IKKB:IKKA:NEMO, protein serine/threonine kinase activity (active unit: p-S177,S181-IKBKB) (EC 2.7.11.-)
Inhibitors (-): NKIRAS
In human, IkBs (NFKBIA, NFKBIB or NFKBIE) are inhibitory proteins that sequesters NF-kappa-B in the cytoplasm by masking a nuclear localization signal, located just at the C-terminal end of the RelA (p65) subunit of the RelA:NFKB1 heterodimer.
A key event in NF-kappa-B activation involves phosphorylation of IkB by an IkB kinase (IKK). The phosphorylation and ubiquitination of IkB kinase complex is mediated by two distinct pathways, either the classical or alternative pathway. In the classical NF-kappa-B signaling pathway, the activated IKK (IkB kinase) complex, predominantly acting through IKK beta (IKKb, IKBKB) in an IKK gamma (IKBKG, NEMO)-dependent manner, catalyzes the phosphorylation of IkBs (at sites equivalent to Ser32 and Ser36 of human NFKBIA (IkB-alpha) or Ser19 and Ser22 of NFKBIB (IkB-beta)). Once phosphorylated, IkB undergoes ubiquitin-mediated degradation, releasing NF-kappa-B.
Where:
  Phospho-NF-kappaB Inhibitor = any of p-S32,S36-NFKBIA, p-S19,S23-NFKBIB
  p-S32,S36-NFKBIA: with O-phospho-L-serine at 32, O-phospho-L-serine at 36
  p-S19,S23-NFKBIB: with O-phospho-L-serine at 19, O-phospho-L-serine at 23
  NKIRAS = any of NKIRAS1, NKIRAS2
Evidence (PubMed): 17047224, 19666475, 27701768, 12221085, 10723127
Next: step 6

(6) NF-kappa-B complex is transported from cytosol to nucleus
NFkB Complex [cytosol] → NFkB Complex [nucleoplasm]
Positive regulators: AGER ligands:AGER [plasma membrane]
NFkB is a family of transcription factors that play pivotal roles in immune, inflammatory, and antiapoptotic responses. There are five NF-kB/Rel family members, p65 (RelA), RelB, c-Rel, p50/p105 (NF-kappa-B1) and p52/p100 (NF-kappa-B2). All members of the NFkB family contain a highly conserved DNA-binding and dimerization domain called Rel-homology region (RHR). The RHR is responsible for homo- or heterodimerization. Therefore, NF-kappa-B exists in unstimulated cells as homo or heterodimers; the most common heterodimer is p65/p50. NF-kappa-B is sequestered in the cytosol of unstimulated cells through the interactions with a class of inhibitor proteins called IkBs, which mask the nuclear localization signal of NF-kB and prevent its nuclear translocation. Various stimuli induce the activation of the IkB kinase (IKK) complex, which then phosphorylates IkBs. The phosphorylated IkBs are ubiquitinated and then degraded through the proteasome-mediated pathway. The degradation of IkBs releases NF-kappa-B and and it can be transported into nucleus where it induces the expression of target genes.
Though the signaling cascade is unclear, several pieces of experimental data suggest that activation of AGER leads to sustained activation and upregulation of NFkappaB, measured as NFkappaB translocation to the nucleus, and increased levels of de novo synthesized NFkappaB.
Where:
  AGER ligands:AGER = complex of AGER, AGER ligands
  AGER ligands = any of AGE adducts:Peptide, S100A12 dimer, S100B homodimer, HMGB1, SAA1(19-122), APP(672-713), APP(672-711)
  AGE adducts:Peptide = complex of Peptide, AGE adducts
  AGE adducts = any of NECML, N(6)-(1-carboxyethyl)-L-lysine
  NECML = N(6)-carboxymethyl-L-lysine
  S100A12 dimer = complex of 2 S100A12
  S100B homodimer = complex of 2 S100B
Evidence (PubMed): 15145317, 11723063, 16056267, 10723127
Follows, from another pathway: Active IKK Complex phosphorylates NF-kappa-B inhibitor (in TRAF6 mediated NF-kB activation)
Leads on, in another pathway, to: NFKB_complex binding to CD274 gene (in Regulation of PD-L1(CD274) transcription)

Participating genes (sub-pathways included) (44): AGER, ALPK1, APP, CASP8, CHUK, HMGB1, IKBIP, IKBKB, IKBKG, IRAK1, IRAK2, LRRC14, MAP3K7, N4BP1, NFKB1, NFKB2, NFKBIA, NFKBIB, NKIRAS1, NKIRAS2, NLRC5, NLRX1, NOD1, NOD2, RELA, RIPK2, RPS27A, S100A12, S100B, SAA1, TAB1, TAB2, TAB3, TIFA, TP53, TRAF2, TRAF6, UBA52, UBB, UBC, UBE2N, UBE2V1, USP14, USP18
Severe acute respiratory syndrome coronavirus 2 genes: N